Regulon: NrtR regulon
Organism: Mycobacterium marinum M
Source: RegPrecise 3
Regulator type: Transcription factor
Regulation mode: repressor
Size: 4 genes in 2 operons
Method: comparative genomics reconstruction; positions are relative to the first gene's start codon
Biological process: NAD biosynthesis
Effector: Adenosine diphosphate ribose
Regulator family: NrtR
Regulator locus tag: MMAR_2390
Regulog: NrtR - Mycobacteriaceae

Regulated operons:
- nrtR. Site: GTTTTCGACTTACAATCGAAAAC at -23 (score 7.5). Genes: nrtR (MMAR_2390): Nudix-related transcriptional regulator NrtR.
- nadA-nadB-nadC. Site: GTTTTCGATTGTAAGTCGAAAAC at -47 (score 7.5). Genes: nadA (MMAR_2391): Quinolinate synthetase (EC 4.1.99.-); nadB (MMAR_2392): L-aspartate oxidase (EC 1.4.3.16); nadC (MMAR_2393): Quinolinate phosphoribosyltransferase [decarboxylating] (EC 2.4.2.19).
